Phospholemman (gene FXYD1, UniProt O00168, HMDBP08159, locus 19q13.1); also called FXYD domain-containing ion transport regulator 1

Organism: Homo sapiens
Location: Membrane; Single-pass type I membrane protein
General function: Involved in ion channel activity
Specific function: Induces a hyperpolarization-activated chloride current when expressed in Xenopus oocytes. May have a functional role in muscle contraction
Domains: ATP1G1_PLM_MAT8 (PF02038)

Associated metabolites:
Cyclic AMP; Chloride ion

Gene Ontology:
Component: membrane; cell part
Function: transmembrane transporter activity; substrate-specific transmembrane transporter activity; ion transmembrane transporter activity; ion channel activity; transporter activity
Process: ion transport; transport; establishment of localization

References:
PMID 14702039, PMID 15489334, PMID 9169143, PMID 10950925